Curated chemical-gene interactions, Comparative Toxicogenomics Database
Organism: Gallus gallus

Interactions in context:
- the compound inhibits the reaction [[6-fluorotestosterone co-treated with Norgestrel] binds to and results in increased activity of AR protein] (PMID 33049310)
- the compound binds to and results in increased activity of ESR1 protein (PMID 33049310)

Compound: oxybenzone (MeSH C005290)
